The Metal-Induced Synthetic Beta Barrel Porin (MISBB) Family (TC 1.D.104)
============================================================

Transporter Classification Database family. Class 1: Channels/Pores; subclass 1.D: Non-Ribosomally Synthesized Channels.

1.D,104. The Metal-Induced Synthetic Beta Barrel Porin (MISBB) Family Yamagami et al. 2018 reported the first chemical construction of a β-barrel tertiary structure with a pore through a combination of peptide folding and metal-directed self-assembly. Coordination of zinc salts to an eight-residue peptide fragment bearing β-strand- and loop-forming sequences resulted in a β-barrel in which six-stranded cylindrical antiparallel β-sheets formed a hydrophobic pore with a specific shape. In this peptide based porin, the FVFV sequence, which has a latent propensity to form β-sheet secondary structures, and the PGP sequence, which forms a loop, are linked through the X spacer residue for separation of the two moieties. The 3-d structure of this artificial porin has been determined (Yamagami et al. 2018).